Candidate Homo sapiens genes, from OCR of the figure and alias matching: ITPK1

Caption: Regulatory network of differentially expressed miRNAs and differentially expressed genes. Diamond and square represent miRNA and mRNA, respectively. Green diamond and yellow diamond represent downregulated and upregulated miRNA, respectively. Line represents negatively regulatory relationship between miRNA and its target. Red or blue square indicates increase or decrease in the fold change value. Full red indicates ≥ 2-fold change. Full blue indicates ≤ −2-fold change. GST, Glutathione S-transferase; LTP2, non-specific lipid-transfer protein 2; TKT2, probable 1-deoxy-D-xylulose-5-phosphate synthase 2; F-box, F-box protein; IOMT9, isoflavone-7-O-methyltransferase 9; SAUR72, auxin-responsive protein SAUR72; WRKY65, WRKY transcription factor 65; CEX15, carboxylesterase 15; DnaJ, chaperone DnaJ-like protein; TPPJ, trehalose-phosphate phosphatase J; PCKA, phosphoenolpyruvate carboxykinase (ATP); RBCMT, ribulose-1,5 bisphosphate carboxylase/oxygenase; COPT6, copper transporter 6; PYL4, abscisic acid receptor PYL4; SPL13, squamosa promoter-binding-like protein 13A; ARF18, auxin response factor 18 isoform X1; AP2, AP2-like ethylene-responsive transcription factor TOE3; PHO1L, phosphate transporter PHO1-like protein; HSP70, heat shock 70 kDa protein; SUC8, sucrose transport protein SUC8; NRT3.1, high-affinity nitrate transporter 3.1; GRAS, GRAS family transcription factor; NSP2, nodulation-signaling pathway 2 protein-like; ITPK1, inositol-tetrakisphosphate 1-kinase 3; SQD2, sulfoquinovosyl transferase SQD2.
Paper: Integrated mRNA and microRNA expression analysis of root response to phosphate deficiency in Medicago sativa. Zhenyi Li, et al. Front Plant Sci. 2022;13:989048. PMC9513243, F4
Pathway figure: Integrated mRNA and microRNA expression analysis of root response to phosphate deficiency in Medicago sativa
